Automatic matches of the figure's words to Homo sapiens gene names (unchecked): NPS, GC, ATF2, UCP1

Caption: Natriuretic peptide signaling in adipose tissue. Cardiac stress, such as HFpEF, induces increased natriuretic peptides levels. These natriuretic peptides bind to their receptor, natriuretic peptide active receptor (NPRA), in the adipocyte, and activate guanylyl cyclase (GC), increasing cGMP levels. Adipocytes also express natriuretic peptide clearance receptor (NPRC) that functions to remove natriuretic peptides from the circulation. The cGMP produced by NPRA-GC activates cGMP dependent protein kinase (PKG), which triggers a signaling cascade that results in enhanced lipolysis and activation of p38 mitogen-activated protein kinase (p38-MAPK), culminating in the transcription of uncoupling protein 1 (UCP-1) and inducing the brown fat thermogenic program. In parallel, other stimuli, such as cold exposure, can also induce this program via the β-adrenergic signaling pathway. Here catecholamines bind to the β-adrenergic receptor which activates adenylate cyclase (AC), producing cAMP. Binding of cAMP to the regulatory subunits (R) of cAMP-dependent protein kinase (PKA) releases its catalytic subunits (C), which also activate lipolysis and induce p38-MAPK phosphorylation. During obesity, insulin resistance and diabetes, the natriuretic peptide signaling is diminished leading to a decrease in the browning thermogenic program. Red and green arrows represent the down-regulatory or up-regulatory effects that metabolic disorders have in this signaling pathway. To date, the combined effect that obesity and HFpEF would have in adipose tissue is unknown and needs further investigation.
Paper: Heart Failure With Preserved Ejection Fraction and Adipose Tissue: A Story of Two Tales. Albin Oh, et al. Front Cardiovasc Med. 2019;6:110. PMC6687767, F1
Pathway figure: Natriuretic peptide signaling in adipose tissue
